Organism: Homo sapiens

Regulation collected from pathway and interaction resources:
1. FOXP3 (Forkhead box protein P3) regulates transcription of [this gene product] [HTRIdb; PMID 20554955]

Intercellular roles and location: intracellular

Target: KRTAP10-10
Identifier: P60014
Protein name: Keratin-associated protein 10-10